Enzyme: Transferred to 1.1.2.7 and 1.1.2.8
EC 1.1.99.8
Class: Oxidoreductases > Acting on the CH-OH group of donors > With unknown physiological acceptors

Comment
* Transferred entry: alcohol dehydrogenase (acceptor). Now EC 1.1.2.7, methanol dehydrogenase (cytochrome c) and EC 1.1.2.8, alcohol dehydrogenase (cytochrome c).

History
* EC 1.1.99.8 created 1972, modified 1982, deleted 2010
